Pathway: 7-cyano-7-deazaguanine biosynthesis
Organism: Aeromonas salmonicida (strain A449)

Class: Purine metabolism

Member: 7-cyano-7-deazaguanine synthase, gene queC (ASA_1775), UniProt A4SLT2, EC 6.3.4.20
  7-carboxy-7-carbaguanine + NH4(+) + 2 ATP => 7-cyano-7-carbaguanine + 2 AMP + 2 diphosphate + 2 H(+) [RHEA:27982]
  7-carboxy-7-carbaguanine + ATP + H(+) => 7-carboxyadenylyl-7-carbaguanine + diphosphate [RHEA:85175]
  7-carboxyadenylyl-7-carbaguanine + NH4(+) => 7-amido-7-carbaguanine + AMP + 2 H(+) [RHEA:85179]
  7-amido-7-carbaguanine + ATP => 7-iminomethyladenylyl-7-carbaguanine + diphosphate [RHEA:85183]
  7-iminomethyladenylyl-7-carbaguanine => 7-cyano-7-carbaguanine + AMP + H(+) [RHEA:85187]
  Cofactors: Zn(2+)
  Evidence for the pathway: by sequence model
